retinol biosynthesis (MetaCyc pathway; reactions matched in BKMS-react)

- beta-carotene 15,15'-dioxygenase (EC 1.13.11.63) [Homo sapiens BCO1; Mus musculus Bco1]: beta-carotene + O2 = 2 all-trans retinal
   note: natural substrates
   ids: KEGG R00032; MetaCyc RXN-13374; SABIO-RK 623; BRENDA BR40383
- retinal dehydrogenase (EC 1.2.1.36) [Homo sapiens ALDH1A1, ALDH1A2, ALDH1A3, ALDH1B1, ALDH2; Mus musculus Aldh1a1, Aldh1a2, Aldh1a3, Aldh1b1, Aldh2];  (EC 1.1.1); all-trans-retinol dehydrogenase (NAD+) (EC 1.1.1.105) [Homo sapiens ADH1B, ADH4, ADH7, HSD17B13, DHRS9, DHRS7C, HSD17B6, RDH16, SDR16C5; Mus musculus Adh4, Adh7, Hsd17b13, Dhrs9, Dhrs7c, Hsd17b6, Rdh16, Rdh7, Sdr16c5]; carbonyl reductase (NADPH) (EC 1.1.1.184) [Homo sapiens CBR1, CBR3, DHRS4; Mus musculus Cbr1, Cbr2, Cbr3, Dhrs4]; prostaglandin-F synthase (EC 1.1.1.188) [Homo sapiens AKR1C3]; alcohol dehydrogenase (NADP+) (EC 1.1.1.2) [Homo sapiens AKR1A1, AKR7A3; Mus musculus Akr1a1; Saccharomyces cerevisiae S288C ADH6, ADH7, YPR1; Escherichia coli K-12 ahr, dkgA, dkgB, gpr, yahK, yeaE, yqhD]; aldose reductase (EC 1.1.1.21) [Homo sapiens AKR1B1; Mus musculus Akr1b7, Akr1b8, Akr1b1; Saccharomyces cerevisiae S288C GRE3]; NADP-retinol dehydrogenase (EC 1.1.1.300) [Homo sapiens AKR1B10, AKR1B15, AKR1B1, DHRS3, RDH10, RDH11, RDH12, RDH13, RDH14, RDH8; Mus musculus Akr1b1, Dhrs3, Dhrs4, Rdh10, Rdh11, Rdh12, Rdh13, Rdh14]; 11-cis-retinol dehydrogenase (EC 1.1.1.315) [Homo sapiens RDH16, RDH5; Mus musculus Rdh16, Rdh5]; alcohol dehydrogenase [NAD(P)+] (EC 1.1.1.71) [Homo sapiens CBR1; Mus musculus Cbr1]: retinol + NADP+ = retinal + NADPH + H+
   note: natural substrates
   ids: KEGG R08379; MetaCyc RXN-10841; SABIO-RK 9941; BRENDA BR48950
- phosphatidylcholine-retinol O-acyltransferase (EC 2.3.1.135) [Homo sapiens LRAT; Mus musculus Lrat]: all-trans retinol-[cellular-retinol-binding-protein] + phosphatidylcholine = cellular-retinol-binding protein + all-trans-retinyl ester + 1-lysophosphatidylcholine
   note: natural substrates, generic, protein
   ids: MetaCyc 2.3.1.135-RXN
- no enzyme assigned: all-trans-retinol + plasma retinol-binding protein = all-trans-retinol-(plasma-retinol-binding-protein)
   note: Following de-esterification by the liver, retinol is complexed with a 21-kDa retinol-binding protein (RBP) and secreted into the circulation as a complex with transthyretin whereby it is distributed to other tissues. Both proteins are thought to transport and protect retinol from oxidation and/or isomerization during the distribution process.  In the eye, and more specifically in the retinal pigment epithelium (RPE), this retinol complex interacts with the basal membrane of RPE cells probably via an RBP receptor, where retinol is delivered into the cytoplasm to initiate a unique and highly specialized process for the RPE, the visual cycle |CITS: [9920938]|.; natural substrates, protein
   ids: MetaCyc RXN-12549
- triacylglycerol lipase (EC 3.1.1.3) [Homo sapiens CEL, DDHD2, DAGLB, LIPC, LIPF, LIPG, LIPN, PNLIP, PNLIPRP2, PNLIPRP3, PLB1, PNPLA2; Mus musculus Cel, Ddhd2, Daglb, Lipc, Lipf, Lipg, Lipn, Pnlip, Pnliprp2, Plb1, Pnpla2, Pnpla3; Saccharomyces cerevisiae S288C ATG15, AYR1, LDH1, LIH1, TGL2, TGL3, TGL4, TGL5, YPR147C; Arabidopsis thaliana LIP1, LIP2, SDP1L, SDP1; Bacillus subtilis subsp. subtilis str. 168 estA, estB]: dietary all-trans-retinyl ester + H2O = all-trans-retinol + fatty acid + H+
   note: natural substrates
   ids: MetaCyc RXN-12579
- no enzyme assigned: all-trans-retinol + cellular-retinol-binding protein = all-trans retinol-[cellular-retinol-binding-protein]
   note: When retinol is delivered to the retinal pigment epithelium (RPE), it binds to a cellular retinol-binding protein (CRBP), and then trans-esterified by |FRAME: 2.3.1.135-RXN "EC 2.3.1.135, phosphatidylcholine—retinol O-acyltransferase"|.; natural substrates, protein
   ids: MetaCyc RXN-12548
- carboxylesterase (EC 3.1.1.1) [Homo sapiens CES1, CES2, CES3, CES5A, OVCA2; Mus musculus Ces1c, Ces1d, Ces1e, Ces1f, Ces1, Ces3a, Ces3b, Ces5a, Ovca2; Escherichia coli K-12 frsA; Arabidopsis thaliana CXE11, CXE12, CXE13, CXE16, CXE17, CXE18, CXE1, CXE20, CXE2, CXE3, CXE4, CXE5; Bacillus subtilis subsp. subtilis str. 168 est, nap, ybfK]: all-trans-retinyl ester + H2O = all-trans-retinol + fatty acid + H+
   note: Requires detergents for activity.; natural substrates
   ids: MetaCyc RXN-12575
Gene names in square brackets are Swiss-Prot proteins with that EC number.